(Z)-hept-4-en-1-ol + NADP(+) = (Z)-hept-4-enal + NADPH + H(+)
Rhea reaction RHEA:88199

Left side:
- (Z)-hept-4-en-1-ol [(Z)-4-Hepten-1-ol]: CHEBI:190000; formula C7H14O, charge 0
- NADP(+) [NADP(3−)]: CHEBI:58349; formula C21H25N7O17P3, charge -3; SMILES NC(=O)c1ccc[n+]([C@@H]2O[C@H](COP(=O)([O-])OP(=O)([O-])OC[C@H]3O[C@@H](n4cnc5c(N)ncnc54)[C@H](OP(=O)([O-])[O-])[C@@H]3O)[C@@H](O)[C@H]2O)c1
Right side:
- (Z)-hept-4-enal [(Z)-4-Heptenal]: CHEBI:195657; formula C7H12O, charge 0
- NADPH [NADPH(4−)]: CHEBI:57783; formula C21H26N7O17P3, charge -4; SMILES NC(=O)C1=CN([C@@H]2O[C@H](COP(=O)([O-])OP(=O)([O-])OC[C@H]3O[C@@H](n4cnc5c(N)ncnc54)[C@H](OP(=O)([O-])[O-])[C@@H]3O)[C@@H](O)[C@H]2O)C=CC1
- H(+) [hydron]: CHEBI:15378; formula H, charge 1; SMILES [H+]
Status: approved, chemically balanced.
Specific form of: a medium-chain primary fatty alcohol + NADP(+) = a medium-chain fatty aldehyde + NADPH + H(+) (RHEA:58364)

Enzymes curated in Swiss-Prot (1 proteins, 1 organisms):
- Homo sapiens (Human): AKR1B10, Aldo-keto reductase family 1 member B10 (O60218; physiological direction right-to-left; experimental; PMID:36966166)

Literature: PMID:36966166
